Pathway figure: Pharmacokinetics of curcumin in vivo
Paper: Advances of curcumin in nervous system diseases: the effect of regulating oxidative stress and clinical studies. Yuxun Wei, et al. Front Pharmacol. 2024;15(NA). PMC11563972, F1

Caption: Schematic diagram of the pharmacokinetics of curcumin in vivo. The administration methods of curcumin (CU) include oral and the injection of the vein and abdominal cavity. CU entering the body is mainly distributed in the liver, kidneys, brain, and lungs. Particularly, CU could cross the blood-brain barrier in the brain, which is the basis for treating neurological disorders. The liver is the main metabolizing organ for curcumin and can generate a range of metabolites such as CU glucosinolates, CU sulfates, and hydrogenated curcuminoids by O-substitution and reduction pathways. Renal excretion is the metabolic pathway for CU glucosinolate and CU sulfate. Meanwhile, CU can be excreted through bile
